# ADP-sugar pyrophosphatase (gene NUDT5, UniProt Q9UKK9, HMDBP00627, locus 10p14); also called Nucleoside diphosphate-linked moiety X motif 5, Nudix motif 5, YSA1H, 8-oxo-dGDP phosphatase

Organism: Homo sapiens
EC: 3.6.1.13, 3.6.1.58, 2.7.7.96
Location: Cytoplasmic
General function: Involved in hydrolase activity
Specific function: Hydrolyzes with similar activities ADP-ribose ADP-mannose, ADP-glucose, 8-oxo-GDP and 8-oxo-dGDP. Can also hydrolyze other nucleotide sugars with low activity.
Domains: NUDIX (PF00293)

## Reactions
ADP-sugar + Water = Adenosine monophosphate + alpha-D-aldose 5-phosphate (experimental data)
reaction R01054 (experimental data)

## Pathways
Adenine phosphoribosyltransferase deficiency (APRT) (SMP00535); Adenosine Deaminase Deficiency (SMP00144); Adenylosuccinate Lyase Deficiency (SMP00167); AICA-Ribosiduria (SMP00168); Azathioprine Action Pathway (SMP00427); Gout or Kelley-Seegmiller Syndrome (SMP00365); Lesch-Nyhan Syndrome (LNS) (SMP00364); Mercaptopurine Action Pathway (SMP00428); Mitochondrial DNA depletion syndrome (SMP00536); Molybdenum Cofactor Deficiency (SMP00203); Myoadenylate deaminase deficiency (SMP00537); Purine metabolism (map00230); Purine metabolism (map00230); Purine Nucleoside Phosphorylase Deficiency (SMP00210); Thioguanine Action Pathway (SMP00430); Xanthine Dehydrogenase Deficiency (Xanthinuria) (SMP00220); Xanthinuria type I (SMP00512); Xanthinuria type II (SMP00513)

## Associated metabolites
Magnesium; Adenosine diphosphate ribose; D-Ribose 5-phosphate; Adenosine monophosphate; D-Ribulose 5-phosphate; Water; 8-oxo-dGDP; 8-Oxo-dGMP; Phosphate

## Gene Ontology
Biological process: nucleotide metabolic process; D-ribose catabolic process; ribonucleoside diphosphate catabolic process
Cellular component: intracellular
Function: catalytic activity; hydrolase activity
Molecular function: magnesium ion binding; snoRNA binding; ADP-ribose diphosphatase activity; nucleoside-diphosphatase activity; ADP-sugar diphosphatase activity

## References
PMID 14702039, PMID 15489334, PMID 15592455, PMID 19608861, PMID 19413330, PMID 11042152, PMID 10567213, PMID 10722730, PMID 17052728, PMID 18462755